Ni2+ (cpd00244) in ModelSEED biochemistry

formula Ni, charge 2, mass 59.0; SMILES [Ni+2]; InChIKey VEQPNABPJHWNSG-UHFFFAOYSA-N

Synonyms: NICKEL (II) ION; Ni(2+); Ni(II); Ni++; Ni+2; NiII; Nickel; Nickel(2+)

KEGG C00291, C19609; MetaCyc NI+2; ChEBI 49786; BiGG ni2

Formed in:
- Factor F430 => Ni2+ + Precorrin 2 (rxn02777)
- H2O [inside] + ATP [inside] + Ni2+ [outside] => ADP [inside] + Phosphate [inside] + H+ [inside] + Ni2+ [inside] (rxn05174, EC 3.6.3.24, 7.2.2.i)
- H+ [outside] + Citrate [outside] + Ni2+ [outside] <=> H+ [inside] + Citrate [inside] + Ni2+ [inside] (rxn05521)
- H2O [inside] + ATP [inside] + Ni2+ [inside] => ADP [inside] + Phosphate [inside] + H+ [inside] + Ni2+ [outside] (rxn08989)
- H+ [outside] + Ni2+ [inside] <=> H+ [inside] + Ni2+ [outside] (rxn08990)
- Ni2+ [inside] <=> Ni2+ [outside] (rxn08991)
- pyridin-1-ium-3-thioamide-5-thiocarboxylate mononucleotide Ni pincer complex <=> H+ + Ni2+ + P2TMN (rxn40863, EC 4.99.1.12)
- 2 H+ + pyrrocorphinate <=> Ni2+ + Sirohydrochlorin (rxn44776, EC 4.99.1.11)
- H+ + Ni(II)-pyridinium-3,5-bisthiocarboxylate mononucleotide <=> Ni2+ + P2TMN (rxn53764)
Consumed in:
- 2 H2O + 2 ATP + 2 L-Glutamine + Ni2+ + Precorrin 2 <=> 2 ADP + 2 Phosphate + 2 L-Glutamate + 5 H+ + coenzyme F390 precursor 1 (rxn10508)
- Ni2+ + CARBON-MONOXIDE-DEHYDROGENASE-APO-FORM <=> Holo-CO-dehydrogenases (rxn22749, EC 1.11.1.13, 1.16.3.-)
- 2 NH3 + Ni2+ + Precorrin 2 <=> 2 H2O + 3 H+ + pyrrocorphinate (rxn24587)
- Ni2+ + EG11519-MONOMER <=> MONOMER0-1781 (rxn28647)
- Ni2+ + G7137-MONOMER <=> CPLX0-7618 (rxn28688)
- Ni2+ + G7594-MONOMER <=> CPLX0-8069 (rxn28781)
- H2O + GTP + Ni2+ + a HypB hydrogenase accessory protein <=> Phosphate + GDP + H+ (rxn57587)